EC 3.5.3.6: arginine deiminase (BRENDA) (part 4 of 5)
Reaction: L-arginine + H2O = L-citrulline + NH3

Protein in Enterococcus faecalis: A0A3G2YMH7 [Cai 2018]
Natural substrates and products in Enterococcus faecalis: L-arginine + H2O -> L-citrulline + NH3 [Cai 2018]
KM in Enterococcus faecalis: 6.4 mM for L-arginine (pH 6.0, 45°C, mutant enzyme R15K/F269Y/G292P) [Cai 2018]; 6.7 mM for L-arginine (pH 6.0, 45°C, mutant enzyme R15K/G292P) [Cai 2018]; 9.3 mM for L-arginine (pH 6.0, 45°C, mutant enzyme R15K/F269Y) [Cai 2018]; 10.1 mM for L-arginine (pH 6.0, 45°C, wild-type enzyme) [Cai 2018]; 11.6 mM for L-arginine (pH 6.0, 45°C, mutant enzyme R15K) [Cai 2018]; 12.5 mM for L-arginine (pH 6.0, 45°C, mutant enzyme R15K/G264P) [Cai 2018]
kcat in Enterococcus faecalis: 268 s-1 for L-arginine (pH 6.0, 45°C, mutant enzyme R15K) [Cai 2018]; 291 s-1 for L-arginine (pH 6.0, 45°C, mutant enzyme R15K/G264P) [Cai 2018]; 309 s-1 for L-arginine (pH 6.0, 45°C, wild-type enzyme) [Cai 2018]; 342 s-1 for L-arginine (pH 6.0, 45°C, mutant enzyme R15K/F269Y) [Cai 2018]; 365 s-1 for L-arginine (pH 6.0, 45°C, mutant enzyme R15K/F269Y/G292P) [Cai 2018]; 371 s-1 for L-arginine (pH 6.0, 45°C, mutant enzyme R15K/G292P) [Cai 2018]
kcat/KM in Enterococcus faecalis: 23.1 mM-1 s-1 for L-arginine (pH 6.0, 45°C, mutant enzyme R15K) [Cai 2018]; 23.3 mM-1 s-1 for L-arginine (pH 6.0, 45°C, mutant enzyme R15K/G264P) [Cai 2018]; 30.6 mM-1 s-1 for L-arginine (pH 6.0, 45°C, wild-type enzyme) [Cai 2018]; 36.8 mM-1 s-1 for L-arginine (pH 6.0, 45°C, mutant enzyme R15K/F269Y) [Cai 2018]; 55.4 mM-1 s-1 for L-arginine (pH 6.0, 45°C, mutant enzyme R15K/G292P) [Cai 2018]; 57 mM-1 s-1 for L-arginine (pH 6.0, 45°C, mutant enzyme R15K/F269Y/G292P) [Cai 2018]
Specific activity in Enterococcus faecalis: 126.5 µmol/min/mg (substrate: L-arginine, pH 6.0, 45°C, mutant enzyme R15K/F269Y) [Cai 2018]; 131.2 µmol/min/mg (substrate: L-arginine, pH 6.0, 45°C, wild-type enzyme) [Cai 2018]; 134.7 µmol/min/mg (substrate: L-arginine, pH 6.0, 45°C, mutant enzyme R15K/G264P) [Cai 2018]; 143.2 µmol/min/mg (substrate: L-arginine, pH 6.0, 45°C, mutant enzyme R15K) [Cai 2018]; 296.8 µmol/min/mg (substrate: L-arginine, pH 6.0, 45°C, mutant enzyme R15K/G292P) [Cai 2018]; 332.8 µmol/min/mg (substrate: L-arginine, pH 6.0, 45°C, mutant enzyme R15K/F269Y/G292P) [Cai 2018]
Variants in Enterococcus faecalis: F269P (the conversion rate of L-arginine to L-citrulline at 45°C is 93.2% compared to wild-type enzyme) [Cai 2018]; G292C (the conversion rate of L-arginine to L-citrulline at 45°C is 96.0% compared to wild-type enzyme) [Cai 2018]; G292D (the conversion rate of L-arginine to L-citrulline at 45°C is 97.5% compared to wild-type enzyme) [Cai 2018]; G292P (the conversion rate of L-arginine to L-citrulline at 45°C is 96.5% compared to wild-type enzyme) [Cai 2018]; R15K (the conversion rate of L-arginine to L-citrulline at 45°C is 95.8% compared to wild-type enzyme) [Cai 2018]; R15K/F269Y/G292P (the triple-site mutant enzyme displays a 2.5fold higher specific enzyme activity (333 U/mg), a lower Km value of 6.4 mM, and a 6.1fold longer half-life (t1/2(45°C): 86.7 min) than wild-type enzyme. The conversion rate of L-arginine to L-citrulline at 45°C is 97.4% compared to wild-type enzyme) [Cai 2018]
pH optimum in Enterococcus faecalis: 7.5 [Cai 2018]
Temperature optimum in Enterococcus faecalis: 55 °C [Cai 2018]
Thermal stability in Enterococcus faecalis: 45 °C (t1/2: 14.3 (wild-type enzyme), t1/2: 14.5 (mutant enzyme R15K), t1/2: 14.9 (mutant enzyme R15K/G264P), t1/2: 48.0 (mutant enzyme R15K/F269Y), t1/2: 82.5 (mutant enzyme R15K/G292P), t1/2: 86.7 min (mutant enzyme R15K/F269Y/G292P)) [Cai 2018]; 60 °C (t1/2: 12 (wild-type enzyme)) [Cai 2018]
Cloning in Enterococcus faecalis: expression in Escherichia coli BL21(DE3) [Cai 2018]
Application in Enterococcus faecalis: synthesis (L-citrulline can be enzymatically produced by arginine deiminase) [Cai 2018]
Names used in Enterococcus faecalis: ADI [Cai 2018]

Protein in Euglena gracilis: studied in [Park 1984]
Substrates and products in Euglena gracilis: L-Arg + H2O -> L-citrulline + NH3 [Park 1984]
Metals and ions in Euglena gracilis: Co2+ (required, maximal activity at 0.5 mM CoCl2) [Park 1984]
Inhibitors (-) in Euglena gracilis: 5,5'-dithiobis(2-nitrobenzoic acid) [Park 1984]; D-Arg [Park 1984]; gamma-guanidinobutyrate [Park 1984]; guanidine [Park 1984]; Hg2+ [Park 1984]; L-Alpha-amino-beta-guanidinopropionic acid [Park 1984]; L-citrulline [Park 1984]; L-glutamate [Park 1984]; L-homoarginine [Park 1984]; L-ornithine [Park 1984]; L-Pro [Park 1984]; Mersalyl [Park 1984]; NEM [Park 1984]; PCMB [Park 1984]; Urea [Park 1984]
Localisation in Euglena gracilis: mitochondrial matrix [Park 1984]
Subunits in Euglena gracilis: dimer (2 * 48000, SDS-PAGE) [Park 1984]
Molecular weight in Euglena gracilis: 48000 Da (2 * 48000, SDS-PAGE) [Park 1984]; 87000 Da (gel filtration) [Park 1984]
pH optimum in Euglena gracilis: 9.7-10.3 [Park 1984]
Temperature optimum in Euglena gracilis: 30 °C [Park 1984]
Temperature range in Euglena gracilis: 10-50 °C (10°C: about 70% of maximal activity, 50°C: about 60% of maximal activity) [Park 1984]
pH stability in Euglena gracilis: 8-11 (15 min, 40°C, stable) [Park 1984]
Thermal stability in Euglena gracilis: 40 °C (15 min, stable up to) [Park 1984]; 50 °C (15 min, enzyme retains 61.2% of its activity) [Park 1984]

Protein in Halobacterium salinarum: studied in [Monstadt 1990, Ni 2008]
Natural substrates and products in Halobacterium salinarum: L-arginine + H2O -> L-citrulline + NH3 (first step of the arginine deiminase pathway, overview) [Ni 2008]
Substrates and products in Halobacterium salinarum: L-Arg + H2O -> L-citrulline + NH3 [Monstadt 1990]; L-arginine + H2O -> L-citrulline + NH3 [Ni 2008]
Metals and ions in Halobacterium salinarum: (NH4)2SO4 (optimal activity in presence of 2.0 M, 48% of the activation with NaCl) [Monstadt 1990]; CdCl2 (optimal activity in presence of 5.0 M, 52% of the activation with NaCl) [Monstadt 1990]; KCl (optimal activity in presence of 4.0 M, 74% of the activation with NaCl) [Monstadt 1990]; Na2HPO4 (optimal activity in presence of 2.0 M, 77% of the activation with NaCl) [Monstadt 1990]; Na2SO4 (optimal activity in presence of 1.5 M, 39% of the activation with NaCl) [Monstadt 1990]; NaBr (optimal activity in presence of 3.0 M, 24% of the activation with NaCl) [Monstadt 1990]; NaCl (optimal activity in presence of 3.5 M) [Monstadt 1990]; RbCl (optimal activity in presence of 5.0 M, 53% of the activation with NaCl) [Monstadt 1990]
Inhibitors (-) in Halobacterium salinarum: L-ornithine [Monstadt 1990]
Specific activity in Halobacterium salinarum: 5.4 µmol/min/mg (purified enzyme) [Ni 2008]
Subunits in Halobacterium salinarum: dimer (2 * 55000, cetyl trimethylammonium bromide) [Monstadt 1990]; dimer (homodimer) [Ni 2008]
Molecular weight in Halobacterium salinarum: 55000 Da (2 * 55000, cetyl trimethylammonium bromide) [Monstadt 1990]; 105000 Da (gel filtration) [Monstadt 1990]; 105000 Da [Ni 2008]
pH optimum in Halobacterium salinarum: 7.6 [Monstadt 1990, Ni 2008]
Temperature optimum in Halobacterium salinarum: 40 °C [Monstadt 1990]
Thermal stability in Halobacterium salinarum: 35 °C (optimal stability) [Monstadt 1990]; 60 °C (loss of activity above) [Monstadt 1990]
Stability in Halobacterium salinarum: not stable in glycerol, poly(ethyleneglycol) and glycine buffers [Monstadt 1990]
Names used in Halobacterium salinarum: ADI [Ni 2008]

Protein in Streptococcus pyogenes: studied in [Degnan 1998, Starikova 2016]; arcA (B5XMC3) [Hering 2013]
Natural substrates and products in Streptococcus pyogenes: L-Arg + H2O -> citrulline + NH3 (potent inhibition of proliferation of human T cells by streptococcal cell extract is due to activity of arginine deiminase) [Degnan 1998]; L-arginine + H2O -> L-citrulline + NH3 [Hering 2013, Starikova 2016]
Substrates and products in Streptococcus pyogenes: L-Arg + H2O -> L-citrulline + NH3 [Degnan 1998]
Activators (+) in Streptococcus pyogenes: no significant changes in enzyme activity are observed in the presence of 10 mM ATP, citrulline, and carbamoyl phosphate, respectively [Hering 2013]
KM in Streptococcus pyogenes: 1.33 mM for L-arginine (at pH 6.5 and 37°C) [Hering 2013]; 0.67 mM for L-arginine (pH and temperature not specified in the publication) [Starikova 2016]
kcat in Streptococcus pyogenes: 35 s-1 for L-arginine (pH and temperature not specified in the publication) [Starikova 2016]
Specific activity in Streptococcus pyogenes: 1.5 µmol/min/mg (purified enzyme, at pH 6.5 and 37°C) [Hering 2013]
Post-translational modification in Streptococcus pyogenes: glycoprotein (identical to the previously characterized streptococcal acid glycoprotein) [Degnan 1998]
Subunits in Streptococcus pyogenes: dimer (2 * 47000, SDS-PAGE) [Degnan 1998]; x * 47200, SDS-PAGE [Hering 2013]; x * 45000, SDS-PAGE [Starikova 2016]
Molecular weight in Streptococcus pyogenes: 47000 Da (2 * 47000, SDS-PAGE) [Degnan 1998]; 100000 Da (gel filtration) [Degnan 1998]; 47200 Da (x * 47200, SDS-PAGE) [Hering 2013]; 45000 Da (SDS-PAGE) [Starikova 2016]; 150000-160000 Da (gel filtration) [Starikova 2016]
pH optimum in Streptococcus pyogenes: 6.5 [Hering 2013]; 6.8 [Starikova 2016]
pH range in Streptococcus pyogenes: 6.4-7.8 (pH 6.4: about % of maximal activity, pH 7.8: about % of maximal activity) [Starikova 2016]
Temperature optimum in Streptococcus pyogenes: 37 °C [Hering 2013]
Purification in Streptococcus pyogenes: StrepTactin Sepharose column chromatography [Hering 2013]
Application in Streptococcus pyogenes: medicine (the enzyme has potential for the suppression of excessive cell proliferation) [Starikova 2016]

Protein in Bacillus cereus: studied in [Li 2008a, Li 2008b]
Reaction and mechanism in Bacillus cereus: L-arginine + H2O = L-citrulline + NH3 (the chemical mechanism for ADI catalysis involves initial formation and subsequent hydrolysis of a Cys-alkylthiouronium ion intermediate) [Li 2008a]
Natural substrates and products in Bacillus cereus: L-arginine + H2O -> L-citrulline + NH3 [Li 2008a]
Substrates and products in Bacillus cereus: L-canavanine + H2O -> O-ureido-L-homoserine + NH3 (two competing pathways, slow substrate inhibition or irreversible inhibition, branch at the Cys-alkylthiouronium ion intermediate: one pathway leads to direct formation of O-ureido-L-homoserine via a reactive thiouronium intermediate. The other pathway leads to an inactive form of the enzyme, a Cys-alkylisothiourea adduct, mechanism and structure, overview) [Li 2008a]; L-Arg + H2O -> citrulline + NH3 [Li 2008b]
Inhibitors (-) in Bacillus cereus: L-canavanine (two competing pathways, slow substrate inhibition or irreversible inhibition, branch at the Cys-alkylthiouronium ion intermediate: one pathway leads to direct formation of O-ureido-L-homoserine via a reactive thiouronium intermediate. The other pathway leads to an inactive form of the enzyme, a Cys-alkylisothiourea adduct, mechanism and structure, overview) [Li 2008a]
KM in Bacillus cereus: 0.09 mM for L-arginine (pH 7.0, 25°C) [Li 2008a]; 2.3 mM for L-canavanine (pH 7.0, 25°C) [Li 2008a]; 0.06 mM for L-Arg (at pH 7.0 and 25°C) [Li 2008b]
kcat in Bacillus cereus: 0.46 s-1 for L-canavanine (pH 7.0, 25°C) [Li 2008a]; 4.4 s-1 for L-arginine (pH 7.0, 25°C) [Li 2008a]; 3.2 s-1 for L-Arg (at pH 7.0 and 25°C) [Li 2008b]
Variants in Bacillus cereus: C265S/C336S (the mutant is catalytically active) [Li 2008b]
Molecular weight in Bacillus cereus: 46940 Da (electrospray mass spectrometry) [Li 2008b]; 46940 Da (calculated from amino acid sequence) [Li 2008b]
pH optimum in Bacillus cereus: 7 [Li 2008a]; 4.4-7.8 [Li 2008b]
Temperature optimum in Bacillus cereus: 25 °C (assay at) [Li 2008a]
Cloning in Bacillus cereus: expressed in Escherichia coli BL21(DE3) cells [Li 2008b]
Purification in Bacillus cereus: DEAE-Sepharose column chromatography, butyl-Sepharose column chromatography, hydroxyapatite column chromatography, and ammonium sulfate precipitation [Li 2008b]
Names used in Bacillus cereus: ADI [Li 2008a]; L-arginine deiminase [Li 2008b]

Protein in Escherichia coli: studied in [Li 2008a, Li 2008b]
Reaction and mechanism in Escherichia coli: L-arginine + H2O = L-citrulline + NH3 (the chemical mechanism for ADI catalysis involves initial formation and subsequent hydrolysis of a Cys-alkylthiouronium ion intermediate) [Li 2008a]
Natural substrates and products in Escherichia coli: L-arginine + H2O -> L-citrulline + NH3 [Li 2008a]
Substrates and products in Escherichia coli: L-canavanine + H2O -> O-ureido-L-homoserine + NH3 (two competing pathways, slow substrate inhibition or irreversible inhibition, branch at the Cys-alkylthiouronium ion intermediate: one pathway leads to direct formation of O-ureido-L-homoserine via a reactive thiouronium intermediate. The other pathway leads to an inactive form of the enzyme, a Cys-alkylisothiourea adduct, mechanism and structure, overview) [Li 2008a]; L-Arg + H2O -> citrulline + NH3 [Li 2008b]
Metals and ions in Escherichia coli: Mg2+ [Li 2008a]
Inhibitors (-) in Escherichia coli: L-canavanine (two competing pathways, slow substrate inhibition or irreversible inhibition, branch at the Cys-alkylthiouronium ion intermediate: one pathway leads to direct formation of O-ureido-L-homoserine via a reactive thiouronium intermediate. The other pathway leads to an inactive form of the enzyme, a Cys-alkylisothiourea adduct, mechanism and structure, overview) [Li 2008a]
KM in Escherichia coli: 0.32 mM for L-arginine (pH 6.0, 25°C) [Li 2008a]; 2.1 mM for L-canavanine (pH 6.0, 25°C) [Li 2008a]; 0.32 mM for L-Arg (at pH 6.0 and 25°C) [Li 2008b]
kcat in Escherichia coli: 0.42 s-1 for L-canavanine (pH 6.0, 25°C) [Li 2008a]; 3.2 s-1 for L-arginine (pH 6.0, 25°C) [Li 2008a]; 3.2 s-1 for L-Arg (at pH 6.0 and 25°C) [Li 2008b]
Molecular weight in Escherichia coli: 45900 Da (electrospray mass spectrometry) [Li 2008b]; 45900 Da (calculated from amino acid sequence) [Li 2008b]
pH optimum in Escherichia coli: 6 [Li 2008a, Li 2008b]
Temperature optimum in Escherichia coli: 25 °C (assay at) [Li 2008a]
Cloning in Escherichia coli: expressed in Escherichia coli BL21(DE3) cells [Li 2008b]
Purification in Escherichia coli: DEAE-cellulose column chromatography, butyl-Sepharose column chromatography, and ammonium sulfate precipitation [Li 2008b]
Names used in Escherichia coli: ADI [Li 2008a]; L-arginine deiminase [Li 2008b]

Protein in Burkholderia mallei: studied in [Li 2008a, Li 2008b]
Reaction and mechanism in Burkholderia mallei: L-arginine + H2O = L-citrulline + NH3 (the chemical mechanism for ADI catalysis involves initial formation and subsequent hydrolysis of a Cys-alkylthiouronium ion intermediate) [Li 2008a]
Natural substrates and products in Burkholderia mallei: L-arginine + H2O -> L-citrulline + NH3 [Li 2008a]
Substrates and products in Burkholderia mallei: L-canavanine + H2O -> O-ureido-L-homoserine + NH3 (two competing pathways, slow substrate inhibition or irreversible inhibition, branch at the Cys-alkylthiouronium ion intermediate: one pathway leads to direct formation of O-ureido-L-homoserine via a reactive thiouronium intermediate. The other pathway leads to an inactive form of the enzyme, a Cys-alkylisothiourea adduct, mechanism and structure, overview) [Li 2008a]; L-Arg + H2O -> citrulline + NH3 [Li 2008b]
Inhibitors (-) in Burkholderia mallei: L-canavanine (two competing pathways, slow substrate inhibition or irreversible inhibition, branch at the Cys-alkylthiouronium ion intermediate: one pathway leads to direct formation of O-ureido-L-homoserine via a reactive thiouronium intermediate. The other pathway leads to an inactive form of the enzyme, a Cys-alkylisothiourea adduct, mechanism and structure, overview) [Li 2008a]
KM in Burkholderia mallei: 0.09 mM for L-arginine (pH 5.6, 25°C) [Li 2008a]; 1.2 mM for L-canavanine (pH 5.6, 25°C) [Li 2008a]; 0.09 mM for L-Arg (at pH 5.6 and 25°C) [Li 2008b]
kcat in Burkholderia mallei: 0.09 s-1 for L-canavanine (pH 5.6, 25°C) [Li 2008a]; 1.3 s-1 for L-arginine (pH 5.6, 25°C) [Li 2008a]; 1.3 s-1 for L-Arg (at pH 5.6 and 25°C) [Li 2008b]
Molecular weight in Burkholderia mallei: 45920 Da (electrospray mass spectrometry) [Li 2008b]; 46050 Da (calculated from amino acid sequence) [Li 2008b]
pH optimum in Burkholderia mallei: 5.6 [Li 2008a, Li 2008b]
Temperature optimum in Burkholderia mallei: 25 °C (assay at) [Li 2008a]
Cloning in Burkholderia mallei: expressed in Escherichia coli BL21(DE3) cells [Li 2008b]
Purification in Burkholderia mallei: DEAE-cellulose column chromatography, butyl-Sepharose column chromatography, and ammonium sulfate precipitation [Li 2008b]
Names used in Burkholderia mallei: ADI [Li 2008a]; L-arginine deiminase [Li 2008b]

Protein in Lactococcus lactis subsp. lactis: arcA (Q2HYA0) [Kim 2007b, Kim 2009]
Natural substrates and products in Lactococcus lactis subsp. lactis: L-arginine + H2O -> L-citrulline + NH3 (ADI is the key enzyme of the ADI pathway) [Kim 2007b]; L-arginine + H2O -> L-citrulline + NH3 [Kim 2009]
Substrates and products in Lactococcus lactis subsp. lactis: L-arginine + H2O -> L-citrulline + NH3 [Kim 2007b]
KM in Lactococcus lactis subsp. lactis: 8.67 mM for L-arginine (pH 7.2, 60°C) [Kim 2007b]
Specific activity in Lactococcus lactis subsp. lactis: 140.3 µmol/min/mg (purified recombinant enzyme, pH 7.2, 37°C) [Kim 2007b]
Function in Lactococcus lactis subsp. lactis: physiological function (ADI induces apoptosis and G0/G1-phase arrest of SNU-1cells, which may contribute to the chemopreventive potential of lactic acid bacteria) [Kim 2009]
Localisation in Lactococcus lactis subsp. lactis: cytoplasm [Kim 2009]
Subunits in Lactococcus lactis subsp. lactis: MALDI-TOF mass spectrometry, three-dimensional structure determination and anaylsis, structure comparison [Kim 2007b]; trimer (3 * 46000, recombinant enzyme, SDS-PAGE) [Kim 2007b]
Molecular weight in Lactococcus lactis subsp. lactis: 46000 Da (3 * 46000, recombinant enzyme, SDS-PAGE) [Kim 2007b]; 140000 Da (recombinant enzyme, gel filtration) [Kim 2007b]
pH optimum in Lactococcus lactis subsp. lactis: 7.2 [Kim 2007b]
Temperature optimum in Lactococcus lactis subsp. lactis: 60 °C [Kim 2007b]
Cloning in Lactococcus lactis subsp. lactis: gene arcA, DNA and amino acid sequence determination and analysis, expression in Escherichia coli strain BL21(DE3) [Kim 2007b]; expressed in Escherichia coli BL21(DE3) cells [Kim 2009]
Purification in Lactococcus lactis subsp. lactis: recombinant enzyme from Escherichia coli strain BL21(DE3) by sequential anion exchange chromatography and gel filtration to near homogeneity [Kim 2007b]; Q-Sepharose column chromatography and Sephacryl-S200 gel filtration [Kim 2009]
Names used in Lactococcus lactis subsp. lactis: ADI [Kim 2007b, Kim 2009]; LADI [Kim 2007b]

Protein in Lentilactobacillus buchneri: NCDO110 [Manca de Nadra 1984]; studied in [Liu 1995]
Substrates and products in Lentilactobacillus buchneri: L-Arg + H2O -> L-citrulline + NH3 [Manca de Nadra 1984, Liu 1995]
Inhibitors (-) in Lentilactobacillus buchneri: ATP [Manca de Nadra 1984]; CTP [Manca de Nadra 1984]; Hg2+ [Manca de Nadra 1984]; L-norvaline (noncompetitive) [Manca de Nadra 1984]; L-ornithine (noncompetitive) [Manca de Nadra 1984]; p-hydroxymercuribenzoate [Manca de Nadra 1984]; Zn2+ [Manca de Nadra 1984]
KM in Lentilactobacillus buchneri: 0.83 mM for L-Arg [Manca de Nadra 1984]
Molecular weight in Lentilactobacillus buchneri: 199000 Da (gel filtration) [Manca de Nadra 1984]
pH optimum in Lentilactobacillus buchneri: 6 [Manca de Nadra 1984]
Temperature optimum in Lentilactobacillus buchneri: 50 °C [Manca de Nadra 1984]

Protein in Latilactobacillus sakei: expression of the arginine deiminase pathway genes in Lactobacillus sakei is strain dependent and is affected by the environmental pH [Rimaux 2012]; studied in [Rimaux 2011]
Substrates and products in Latilactobacillus sakei: L-Arg + H2O -> citrulline + NH3 [Rimaux 2011]
Expression in Latilactobacillus sakei: down-regulated (deviations from the optimal pH (pH 5.0 and pH 7.0) results in an overall decline of the relative expression level) [Rimaux 2012]; up-regulated (the highest relative gene expression level is in the end exponential growth phase in the case of Lactobacillus sakei CTC 494 and in the mid-exponential growth phase of Lactobacillus sakei 23K. The environmental pH influences the relative expression level of the arc operon, as shown for Lactobacillus sakei CTC 494, with the highest relative expression level occurring at the optimal pH for growth (pH 6.0)) [Rimaux 2012]
pH optimum in Latilactobacillus sakei: 6.5 (assay at) [Rimaux 2011]
pH range in Latilactobacillus sakei: 5-7 (deviations from the optimal pH (pH 5.0 and pH 7.0) results in an overall decline of the relative expression level of arginine deiminase) [Rimaux 2012]; 4.5-7.75 (a series of in vitro batch fermentations using reconstituted Man-Rogosa-Sharpe (MRS) medium at different constant pH values (pH 4.50 - pH 7.75) is performed. Arginine conversion through the ADI pathway, which is activated from the stationary growth phase on, results in the production of both citrulline and ornithine for all pH conditions tested. The pattern and the ratio of the end-products of the ADI pathway are influenced by pH) [Rimaux 2011]; 5-6.5 (for certain pH values (between pH 5.0 and 6.5), a further conversion of citrulline into ornithine is found when all arginine is depleted) [Rimaux 2011]
Temperature optimum in Latilactobacillus sakei: 30 °C (assay at) [Rimaux 2011]
Names used in Latilactobacillus sakei: ADI [Rimaux 2012, Rimaux 2011]; arginine deiminase [Rimaux 2012, Rimaux 2011]

Protein in Laribacter hongkongensis: arcA-1 (C1DD78), arcA-2 (C1DD83) [Xiong 2015]
Natural substrates and products in Laribacter hongkongensis: L-arginine + H2O -> L-citrulline + NH3 (arginine catabolism) [Xiong 2015]
Substrates and products in Laribacter hongkongensis: L-arginine + H2O -> L-citrulline + NH3 [Xiong 2015]
Function in Laribacter hongkongensis: metabolism (arginine catabolism) [Xiong 2015]
Expression in Laribacter hongkongensis: down-regulated (repressive effects of arginine had on arcA1 expression. The transcriptional level of arcA1 is upregulated after a temperature shift from 20°C to 37°C) [Xiong 2015]; down-regulated (upon temperature shift from 20°C to 37°C, arcA2 transcription is downregulated) [Xiong 2015]; no repressive effect on the arginine deiminase pathway genes by glucose supplement [Xiong 2015]; up-regulated (arginine enhances the transcription of arcA2. Expressions of arcA2 is dramatically increased after infection, highlighting the importance of arginine metabolism for intracellular survival. The transcription of arcA2 is augmented under anaerobic and acidic conditions) [Xiong 2015]; up-regulated (expression of arcA1 is augmented under anaerobic conditions, as well as under acidic conditions (pH 2-4), relative to the respective controls under aerobic conditions and at normal pH values (PBS at pH 7.0). Expression of arcA1 is dramatically increased after infection, highlighting the importance of arginine metabolism for intracellular survival) [Xiong 2015]
Names used in Laribacter hongkongensis: ADI [Xiong 2015]; arcA-1 [Xiong 2015]; arcA-2 [Xiong 2015]

Protein in Lactococcus lactis ssp. lactis: strain ATCC 7962 [Ni 2008]
Natural substrates and products in Lactococcus lactis ssp. lactis: L-arginine + H2O -> L-citrulline + NH3 (first step of the arginine deiminase pathway, overview) [Ni 2008]
Substrates and products in Lactococcus lactis ssp. lactis: L-arginine + H2O -> L-citrulline + NH3 [Ni 2008]
Specific activity in Lactococcus lactis ssp. lactis: 140.3 µmol/min/mg (purified recombinant enzyme) [Ni 2008]
Subunits in Lactococcus lactis ssp. lactis: trimer (homotrimer) [Ni 2008]
Molecular weight in Lactococcus lactis ssp. lactis: 140000 Da (native enzyme) [Ni 2008]
pH optimum in Lactococcus lactis ssp. lactis: 7.2 [Ni 2008]
Cloning in Lactococcus lactis ssp. lactis: expression in Escherichia coli strain BL21 [Ni 2008]
Purification in Lactococcus lactis ssp. lactis: recombinant enzyme from Escherichia coli strain BL21 by anion exchange chromatography and gel filtration [Ni 2008]
Names used in Lactococcus lactis ssp. lactis: LADI [Ni 2008]

Protein in Enterococcus faecium: studied in [Kaur 2016]
Natural substrates and products in Enterococcus faecium: L-arginine + H2O -> L-citrulline + NH3 [Kaur 2016]
Specific activity in Enterococcus faecium: 76.65 µmol/min/mg (pH 5.5, 37°C) [Kaur 2016]
Subunits in Enterococcus faecium: heterodimer (1 * 49100 + 1 * 46500, SDS-PAGE) [Kaur 2016]
Molecular weight in Enterococcus faecium: 94365 Da (MALDI-TOF) [Kaur 2016]; 95600 Da (non-denaturing PAGE) [Kaur 2016]
Purification in Enterococcus faecium: 16.92fold purification, 49.17% yield [Kaur 2016]
Application in Enterococcus faecium: drug development (possibility of a use of the enzyme as a potential anticancer drug. Purified enzyme exhibits profound antiproliferative activity against Hep-G2 cells. Purified enzyme induces apoptosis in the Hep-G2 cells by DNA fragmentation) [Kaur 2016]
Names used in Enterococcus faecium: ADI [Kaur 2016]

Protein in Streptococcus sanguinis: studied in [Ni 2008]
Natural substrates and products in Streptococcus sanguinis: L-arginine + H2O -> L-citrulline + NH3 (first step of the arginine deiminase pathway, overview) [Ni 2008]
Substrates and products in Streptococcus sanguinis: L-arginine + H2O -> L-citrulline + NH3 [Ni 2008]
Specific activity in Streptococcus sanguinis: 0.115 µmol/min/mg (purifed recombinant enzyme) [Ni 2008]
Cloning in Streptococcus sanguinis: DNA and amino acid sequence determination and anaylsis, expression in Escherichia coli [Ni 2008]
Purification in Streptococcus sanguinis: recombinant enzyme from Escherichia coli [Ni 2008]
Names used in Streptococcus sanguinis: ADI [Ni 2008]

Protein in Oenococcus oeni: stain Microenos B3; strain 2001, strain Microenos B1 [Liu 1995]; containing the arcR, A, B, C, D1, and D2 cluster [Nehme 2006]
Natural substrates and products in Oenococcus oeni: L-Arg + H2O -> citrulline + NH3 (catabolism of Arg by arginine deiminase pathway) [Liu 1995]
Substrates and products in Oenococcus oeni: L-Arg + H2O -> L-citrulline + NH3 [Liu 1995]
Cloning in Oenococcus oeni: cloning of the ADI locus formed by the arcR, A, B, C, D1, and D2 cluster in strain IOEB 8406, DNA and amino acid sequence deternination, genetic structure, overview [Nehme 2006]
Names used in Oenococcus oeni: ADI [Nehme 2006]

Protein in Trichomonas vaginalis: strain TV 10, strain MR-5 and strain MR-100 [Yarlett 1996]
Natural substrates and products in Trichomonas vaginalis: L-Arg + H2O -> citrulline + NH3 (enzyme of catabolism of Arg to citrulline in the arginine dihydrolase pathway) [Yarlett 1996]
Substrates and products in Trichomonas vaginalis: L-Arg + H2O -> L-citrulline + NH3 [Yarlett 1996]
KM in Trichomonas vaginalis: 0.03 mM for L-Arg (strain MR-5) [Yarlett 1996]; 0.05 mM for L-Arg (strain MR-100) [Yarlett 1996]; 0.07 mM for L-Arg (strain TV 10) [Yarlett 1996]

Protein in Porphyromonas gingivalis BAA-308-5 (W83): studied in [Rodriguez 2009]
Natural substrates and products in Porphyromonas gingivalis BAA-308-5 (W83): protein L-Arg + H2O -> protein L-citrulline + NH3 [Rodriguez 2009]
Substrates and products in Porphyromonas gingivalis BAA-308-5 (W83): benzoyl-L-arginine ethyl ester + H2O -> benzoyl-L-citrulline ethyl ester + NH3 (8.1% activity compared to L-Arg) [Rodriguez 2009]; L-Arg + H2O -> citrulline + NH3 (100% activity) [Rodriguez 2009]; no activity with Nomega,Nomega-dimethyl-L-arginine [Rodriguez 2009]; N-alpha-benzoyl-L-arginine + H2O -> N-alpha-benzoyl-L-citrulline + NH3 (54.5% activity compared to L-Arg) [Rodriguez 2009]

References:
[Park 1984] Park, B.S.; Hirotani, A.; Nakano, Y.; Kitaoka, S. Purification and some properties of arginine deiminase in Euglena gracilis Z (1984), Agric. Biol. Chem., 48, 483-489.
[Manca de Nadra 1984] Manca de Nadra, M.C.; Pesce de Ruiz Holgado, A.A.; Oliver, G. Isolation and properties of arginine deiminase in Lactobacillus buchneri NCDO110 (1984), J. Appl. Biochem., 6, 184-187.
[Liu 1995] Liu, S.Q.; Pritchard, G.G.; Hardman, M.J.; Pilone, G.J. Occurrence of arginine deiminase pathway enzymes in arginine catabolism by wine lactic acid bacteria (1995), Appl. Environ. Microbiol., 61, 310-316.
[Yarlett 1996] Yarlett, N.; Martinez, M.P.; Moharrami, M.A.; Tachezy, J. The contribution of the arginine dihydrolase pathway to energy metabolism by Trichomonas vaginalis (1996), Mol. Biochem. Parasitol., 78, 117-125.
[Monstadt 1990] Monstadt, G.M.; Holldorf, A.W. Arginine deiminase from Halobacterium salinarium. Purification and properties (1990), Biochem. J., 273, 739-745.
[Degnan 1998] Degnan, B.A.; Palmer, J.M.; Robson, T.; Jones, C.E.D.; Fischer, M.; Glanville, M.; Mellor, G.D.; Diamond, A.G.; Kehoe, M.A.; Goodacre, J.A. Inhibition of human peripheral blood mononuclear cell proliferation by Streptococcus pyogenes cell extract is associated with arginine deiminase activity (1998), Infect. Immun., 66, 3050-3058.
[Nehme 2006] Nehme, B.; Ganga, M.A.; Lonvaud-Funel, A. The arginine deiminase locus of Oenococcus oeni includes a putative arginyl-tRNA synthetase ArgS2 at its 3-end (2006), Appl. Microbiol. Biotechnol., 70, 590-597.
[Ni 2008] Ni, Y.; Schwaneberg, U.; Sun, Z. Arginine deiminase, a potential anti-tumor drug (2008), Cancer Lett., 261, 1-11.
[Li 2008a] Li, L.; Li, Z.; Chen, D.; Lu, X.; Feng, X.; Wright, E.C.; Solberg, N.O.; Dunaway-Mariano, D.; Mariano, P.S.; Galkin, A.; Kulakova, L.; Herzberg, O.; Green-Church, K.B.; Zhang, L. Inactivation of microbial arginine deiminases by L-canavanine (2008), J. Am. Chem. Soc., 130, 1918-1931.
[Kim 2007b] Kim, J.E.; Jeong, D.W.; Lee, H.J. Expression, purification, and characterization of arginine deiminase from Lactococcus lactis ssp. lactis ATCC 7962 in Escherichia coli BL21 (2007), Protein Expr. Purif., 53, 9-15.
[Li 2008b] Li, L.; Li, Z.; Wang, C.; Xu, D.; Mariano, P.S.; Guo, H.; Dunaway-Mariano, D. The electrostatic driving force for nucleophilic catalysis in L-arginine deiminase: a combined experimental and theoretical study (2008), Biochemistry, 47, 4721-4732.
[Rodriguez 2009] Rodriguez, S.B.; Stitt, B.L.; Ash, D.E. Expression of peptidylarginine deiminase from Porphyromonas gingivalis in Escherichia coli: enzyme purification and characterization (2009), Arch. Biochem. Biophys., 488, 14-22.
[Kim 2009] Kim, J.E.; Kim, S.Y.; Lee, K.W.; Lee, H.J. Arginine deiminase originating from Lactococcus lactis ssp. lactis American Type Culture Collection (ATCC) 7962 induces G1-phase cell-cycle arrest and apoptosis in SNU-1 stomach adenocarcinoma cells (2009), Br. J. Nutr., 102, 1469-1476.
[Rimaux 2012] Rimaux, T.; Riviere, A.; Illeghems, K.; Weckx, S.; De Vuyst, L.; Leroy, F. Expression of the arginine deiminase pathway genes in Lactobacillus sakei is strain dependent and is affected by the environmental pH (2012), Appl. Environ. Microbiol., 78, 4874-4883.
[Rimaux 2011] Rimaux, T.; Vrancken, G.; Pothakos, V.; Maes, D.; De Vuyst, L.; Leroy, F. The kinetics of the arginine deiminase pathway in the meat starter culture Lactobacillus sakei CTC 494 are pH-dependent (2011), Food Microbiol., 28, 597-604.
[Hering 2013] Hering, S.; Sieg, A.; Kreikemeyer, B.; Fiedler, T. Kinetic characterization of arginine deiminase and carbamate kinase from Streptococcus pyogenes M49 (2013), Protein Expr. Purif., 91, 61-68.
[Starikova 2016] Starikova, E.A.; Sokolov, A.V.; Vlasenko, A.Y.; Burova, L.A.; Freidlin, I.S.; Vasilyev, V.B. Biochemical and biological activity of arginine deiminase from Streptococcus pyogenes M22 (2016), Biochem. Cell Biol., 94, 129-137 .
[Xiong 2015] Xiong, L.; Teng, J.L.; Watt, R.M.; Liu, C.; Lau, S.K.; Woo, P.C. Molecular characterization of arginine deiminase pathway in Laribacter hongkongensis and unique regulation of arginine catabolism and anabolism by multiple environmental stresses (2015), Environ. Microbiol., 17, 4469-4483 .
[Cai 2018] Cai, X.; Jiang, H.; Zhang, T.; Jiang, B.; Mu, W.; Miao, M. Thermostability and specific-activity enhancement of an arginine deiminase from Enterococcus faecalis SK23.001 via semirational design for L-citrulline production (2018), J. Agric. Food Chem., 66, 8841-8850 .
[Kaur 2016] Kaur, B.; Kaur, R. Purification of a dimeric arginine deiminase from Enterococcus faecium GR7 and study of its anti-cancerous activity (2016), Protein Expr. Purif., 125, 53-60 .